Organism: Homo sapiens

Complexes listed under this subunit:
1. Q0VAS5 x2, [this subunit] x4 [PDB; PDB:7bbp]
2. [this subunit] x2 [PDB; PDB:5s8p, PDB:5s8o, PDB:7bbo, PDB:5s8q]

Subunit: PHIP